Text mining of the figure suggests these Homo sapiens genes: GCA

Caption: Schematic illustration of ER-Golgi system-targeting nanodrugs downregulating lysosomal degradation pathways for precise tumor therapy. (a) Schematic representation of the intracellular trafficking pathways of different NPs. (b) Diagram illustrating the inhibitory effect of Golgicide A. (c) Representative images showing the colocalization of EhCv/siRNA NPs with the ER, GA, and lysosome, with or without Golgicide A treatment [377]. (Reproduced with permission, copyright 2019, Nature Portfolio.) (d) CPD/siRNA/CS was internalized via caveolin- and thiol-mediated uptake, bypassing endolysosomal degradation and targeting GA. GSH-responsive depolymerization released siRNA, although ER/GA-associated exocytosis remained unresolved. (e) Monensin enhanced RNAi by inhibiting exocytosis and autophagy, while KDEL modification directed sorting to the ER, reducing exocytosis [378]. (Reproduced with permission, copyright 2025, ACS Publication.)
Paper: Organelle-oriented nanomedicines in tumor therapy: Targeting, escaping, or collaborating?. Kexin Tan, et al. Bioact Mater. 2025 Jul;49(NA). PMC11953998, F23
Pathway figure: ER-Golgi system-targeting nanodrugs downregulating lysosomal degradation pathways for precise tumor therapy
